EC 2.3.1.198: glycerol-3-phosphate 2-O-acyltransferase

Reaction catalysed:
- sn-glycerol 3-phosphate + an acyl-CoA = a 2-acyl-sn-glycerol 3-phosphate + CoA
Other names: sn-2-glycerol-3-phosphate O-acyltransferase
Comments:
- A membrane-associated enzyme required for suberin or cutin synthesis in plants.
- Active with a wide range of acyl-CoA substrates (C16:0-C24:0).
- The enzyme from some sources has much higher activity with omega-oxidized acyl-CoAs.
- Some enzymes are bifunctional and have an additional phosphatase activity producing sn-2-monoacylglycerols.
Class: Transferases (EC 2.-.-.-) > Acyltransferases (EC 2.3.-.-) > Transferring groups other than amino-acyl groups (EC 2.3.1.-)
Rhea reactions: sn-glycerol 3-phosphate + an acyl-CoA = a 2-acyl-sn-glycerol 3-phosphate + CoA (RHEA:33559)

Swiss-Prot proteins (2 in 1 organisms):
- Arabidopsis thaliana (Mouse-ear cress): GPAT4 (Q9LMM0), GPAT6 (O80437)
